Relations of Homo sapiens DACT3-AS1 in Comparative Toxicogenomics Database, through Pathway Commons
Gene-to-gene relations here were derived automatically, often by joining two papers through a shared chemical. They need not mean that one gene acts on the other.

DACT3-AS1 has its expression controlled by NOG [PMID 27188386].
DACT3-AS1 is affected by acrylamide [PMID 32763439]; aristolochic acid A [PMID 33212167]; dorsomorphin [PMID 27188386]; monobenzyl phthalate [PMID 29385630]; rotenone [PMID 29955902]; triclosan [PMID 30510588]; vorinostat [PMID 26272509, 27188386].